Reaction: S-adenosyl-L-homocysteine + NAME = S-adenosyl-L-methionine + Nogalonic acid
Mass and charge balanced.
Compounds:
- S-adenosyl-L-homocysteine (MNXM1102167; chebi:57856), C14H20N6O5S, charge 0, SMILES NC1=NC=NC2=C1N=CN2[C@@H]1O[C@H](CSCC[C@H]([NH3+])C(=O)[O-])[C@@H](O)[C@H]1O
- NAME (MNXM1370099; seedM:cpd13429), C21H15O8, charge -1, SMILES COC(=O)CC1=CC2=C(C(=O)C3=C(O)C=CC=C3C2=O)C(O)=C1C([O-])=CC(C)=O
- S-adenosyl-L-methionine (MNXM1363767; chebi:59789), C15H23N6O5S, charge 1, SMILES C[S+](CC[C@H]([NH3+])C(=O)[O-])C[C@H]1O[C@@H](N2C=NC3=C2N=CN=C3N)[C@H](O)[C@@H]1O
- Nogalonic acid (MNXM1372528; seedM:cpd09168), C20H12O8, charge -2, SMILES CC(=O)C=C([O-])C1=C(CC(=O)[O-])C=C2C(=O)C3=CC=CC(O)=C3C(=O)C2=C1O

The same reaction in each source database:
- ModelSEED: S-Adenosyl-L-methionine + Nogalonic acid = S-Adenosyl-homocysteine + NAME

Names: S-adenosyl-L-methionine:nogalonic-acid O-methyltransferase; R06675
EC numbers: 2.1.1.-
Source identifiers: ModelSEED rxn07140
MetaNetX MNXR195948
